Raclopride
organism not stated, Comparative Toxicogenomics Database, MeSH D020891

Raclopride binds to protein:
- DRD2 (PMID 16251992)

Interactions in context:
- Raclopride binds to and results in decreased activity of DRD2 protein (PMID 10098858, 10435411, 11166288)
- Raclopride binds to and results in increased activity of DRD2 protein (PMID 16289883)
- NTS protein promotes the reaction [Raclopride results in increased phosphorylation of PPP1R1B protein] (PMID 12064480)
- [SCH 23390 co-treated with Raclopride] inhibits the reaction [NTS protein results in increased phosphorylation of PPP1R1B protein] (PMID 12064480)
